Regulon: ykoK regulon
Species: Lactobacillus sakei subsp. sakei 23K
Database: RegPrecise 3
Biological process: Magnesium homeostasis
Effector: Magnesium ion, (Mg2+)
Regulator family: RF00380
Regulog: ykoK - Lactobacillaceae
Regulator type: RNA regulatory element
Size: 1 genes in 1 operons
Method: comparative genomics reconstruction; positions are relative to the first gene's start codon

Regulated operons:
Operon COG0474
  Element: ATCGCTTTTCCGTTA... at -390 (score 133.2)
  COG0474 (LSA1086): Na+/K+ ATPase alpha subunit
